Organism: Homo sapiens
Category: Drug Action

## Summary
Cinnarizine is a drug used for the management of labyrinthine disorder symptoms, including vertigo, tinnitus, nystagmus, nausea, and vomiting. Cinnarizine could be also viewed as a nootropic drug because of its vasorelaxating abilities (due to calcium channel blockage), which happen mostly in brain. Combination use of cinnarizine with other nootropics, such as piracetam resulted in enhanced effect of boosting brain oxygen supply. Cinnarizine is an antihistamine and a calcium channel blocker. Cinnarizine inhibits contractions of vascular smooth muscle cells by blocking L-type and T-type voltage gated calcium channels. By blocking the entrance of extracellular calcium into the cell, it prevents smooth muscle contraction. This produces vasodilation which decreases blood pressure. Side effects experienced while taking cinnarizine range from the mild to the quite severe. Possible side effects include drowsiness, sweating, dry mouth, headache, skin problems, lethargy, gastrointestinal irritation, hypersensitivity reactions, as well as movement problems/muscle rigidity, and tremor.

## Proteins
Myosin light chain kinase, smooth muscle (MYLK, Q15746); Voltage-dependent L-type calcium channel subunit beta-1 (CACNB1, Q02641); Voltage-dependent L-type calcium channel subunit alpha-1C (CACNA1C, Q13936); Voltage-dependent T-type calcium channel subunit alpha-1H (CACNA1H, O95180); Voltage-dependent T-type calcium channel subunit alpha-1G (CACNA1G, O43497); Myosin light chain 3 (MYL3, P08590); Inositol 1,4,5-trisphosphate receptor type 1 (ITPR1, Q14643); Voltage-dependent calcium channel subunit alpha-2/delta-1 (CACNA2D1, P54289); Calmodulin; Kinase

## Genes in the diagram
PPP1CB, CALM1

## Compounds and other labels in the diagram
Activation; Calcium; Cinnarizine; Inhibition; Magnesium; Manganese; Protein

## References
PMID 29126136, PMID 31750127, PMID 8328998, PMID 3417683, PMID 3357795, PMID 2789520, PMID 10198165, PMID 8575746, PMID 9160829, PMID 6385987, PMID 7925473, PMID 12508121, PMID 2843813

Pathway: Cinnarizine Calcium Channel Vasodilation Action Pathway (SMP0126667, PW128271)